Reaction catalysed:
- all-trans-hexaprenyl diphosphate + H2O = colleterpenol + diphosphate
Rhea reactions: all-trans-hexaprenyl diphosphate + H2O = colleterpenol + diphosphate (RHEA:77979)
Cofactors recorded on its proteins: Mg(2+) (1)

Swiss-Prot proteins (1 in 1 organisms):
- Colletotrichum gloeosporioides (Anthracnose fungus) (Glomerella cingulata): GCG54_00000376 (A0A8H4CUY8)

This is EC 4.2.3.213, colleterpenol synthase.
Class: Lyases (EC 4.-.-.-) > Carbon-oxygen lyases (EC 4.2.-.-) > Acting on phosphates (EC 4.2.3.-)
Comments:
- Isolated from Colletotrichum gloeosporioides, a pathogenic fungus that causes bitter rot in variety of crops.
